Wnt6 (MGI:MGI:98960)
Organism: Mus musculus
Type: Gene Ontology causal activity model

Annotated activities:
- Wnt6 acts causally upstream of or within positive regulation of gene expression (input Cdh1) [direct assay: PMID 11948913]
- Wnt6 acts causally upstream of or within Wnt signaling pathway [direct assay: PMID 11948913]
- Wnt6 acts causally upstream of or within epithelial-mesenchymal cell signaling [direct assay: PMID 11948913]
- Wnt6 acts causally upstream of or within axis specification [direct assay: PMID 11948913]
- Wnt6 acts causally upstream of or within animal organ morphogenesis [author statement supported by traceable reference: PMID 9889131]
- Wnt6 acts causally upstream of or within positive regulation of gene expression (input Wnt4) [direct assay: PMID 11948913]
- Wnt6 acts causally upstream of or within cell-cell signaling [author statement supported by traceable reference: PMID 9889131]
- Wnt6 acts causally upstream of or within positive regulation of gene expression (input Eda) [direct assay: PMID 11973284]
- Wnt6 acts causally upstream of or within nephron tubule formation [direct assay: PMID 11948913]
- Wnt6 acts causally upstream of or within positive regulation of gene expression (input Pax2) [direct assay: PMID 11948913]
- Wnt6 acts causally upstream of or within positive regulation of gene expression (input Sfrp2) [direct assay: PMID 11948913]
- Wnt6 acts causally upstream of or within positive regulation of DNA-templated transcription [direct assay: PMID 9356179]
- Wnt6 acts causally upstream of or within positive regulation of gene expression (input Pax8) [direct assay: PMID 11948913]
- Wnt6 acts causally upstream of or within nephron tubule development [direct assay: PMID 11948913]
- Wnt6 acts causally upstream of or within signal transduction [author statement supported by traceable reference: PMID 9889131]
- Wnt6 acts causally upstream of or within branching involved in ureteric bud morphogenesis [genetic interaction: PMID 11948913]
- Wnt6 has protein binding [physical interaction: PMID 10866835]
- Wnt6 has signaling receptor binding [author statement supported by traceable reference: PMID 9889131]
Other statements:
- Wnt6 (located in extracellular matrix) [direct assay: PMID 8167409]